Organism: Homo sapiens
Source: Ramilowski location, location

Members (3):
1. CLCA2, KCNQ4, OSCP1

Category: basal cell membrane